MNXR163566: 8-demethyl-8-aminoriboflavin-5'-phosphate synthase

Reaction: 2 Reduced acceptor + 8-amino-8-demethylriboflavin 5'-phosphate + 2-oxoglutarate + CO2 = 8-carboxy-8-demethylriboflavin 5'-phosphate + L-glutamate + 2 Acceptor + H2O
Not balanced or not checked.
Compounds:
- Reduced acceptor (MNXM1102419; keggC:C00030)
- 8-amino-8-demethylriboflavin 5'-phosphate (MNXM1364563; chebi:140135), C16H20N5O9P, charge 0, SMILES CC1=CC2=C(C=C1N)N(C[C@H](O)[C@H](O)[C@H](O)COP(=O)(O)O)C1=NC(=O)NC(=O)C1=N2
- 2-oxoglutarate (MNXM1368744; chebi:16810), C5H4O5, charge -2, SMILES O=C([O-])CCC(=O)C(=O)[O-]
- CO2 (MNXM13; chebi:16526), CO2, charge 0, SMILES O=C=O
- 8-carboxy-8-demethylriboflavin 5'-phosphate (MNXM1364567; chebi:140157), C17H19N4O11P, charge 0, SMILES CC1=CC2=C(C=C1C(=O)O)N(C[C@H](O)[C@H](O)[C@H](O)COP(=O)(O)O)C1=NC(=O)NC(=O)C1=N2
- L-glutamate (MNXM741173; chebi:29985), C5H8NO4, charge -1, SMILES [NH3+][C@@H](CCC(=O)[O-])C(=O)[O-]
- Acceptor (MNXM8975; keggC:C00028)
- H2O (WATER; mnx:WATER), H2O, charge 0, SMILES [H]O[H]
EC numbers: 2.6.1.114 (8-demethyl-8-aminoriboflavin-5'-phosphate synthase)

The same reaction in each source database:
- KEGG R11963: L-Glutamate + 8-Carboxy-8-demethylriboflavin 5'-phosphate + H2O + 2 Acceptor <=> 2-Oxoglutarate + 8-Amino-8-demethylriboflavin 5'-phosphate + CO2 + 2 Reduced acceptor
